Pathway: chorismate biosynthesis
Organism: Shewanella pealeana (strain ATCC 700345 / ANG-SQ1)

Class: Metabolic intermediate biosynthesis

Sub-pathway: chorismate from D-erythrose 4-phosphate and phosphoenolpyruvate
Step 2 of 7: 3-dehydroquinate synthase, gene aroB (Spea_0239), UniProt A8GZ30, EC 4.2.3.4
  7-phospho-2-dehydro-3-deoxy-D-arabino-heptonate = 3-dehydroquinate + phosphate [RHEA:21968]
  Cofactors: Co(2+), Zn(2+), NAD(+)
  Location: Cytoplasm
  Evidence for the pathway: by sequence model
Step 4 of 7: Shikimate dehydrogenase (NADP(+)), gene aroE (Spea_0040), UniProt A8GYI2, EC 1.1.1.25
  shikimate + NADP(+) = 3-dehydroshikimate + NADPH + H(+) [RHEA:17737]
  Function: Involved in the biosynthesis of the chorismate, which leads to the biosynthesis of aromatic amino acids. Catalyzes the reversible NADPH linked reduction of 3-dehydroshikimate (DHSA) to yield shikimate (SA).
  Evidence for the pathway: by sequence model
Step 5 of 7: Shikimate kinase, gene aroK (Spea_0238), UniProt A8GZ29, EC 2.7.1.71
  shikimate + ATP = 3-phosphoshikimate + ADP + H(+) [RHEA:13121]
  Cofactors: Mg(2+)
  Location: Cytoplasm
  Function: Catalyzes the specific phosphorylation of the 3-hydroxyl group of shikimic acid using ATP as a cosubstrate.
  Evidence for the pathway: by sequence model
Step 6 of 7: 3-phosphoshikimate 1-carboxyvinyltransferase, gene aroA (Spea_2071), UniProt A8H4A4, EC 2.5.1.19
  3-phosphoshikimate + phosphoenolpyruvate => 5-O-(1-carboxyvinyl)-3-phosphoshikimate + phosphate [RHEA:21256]
  Location: Cytoplasm
  Function: Catalyzes the transfer of the enolpyruvyl moiety of phosphoenolpyruvate (PEP) to the 5-hydroxyl of shikimate-3-phosphate (S3P) to produce enolpyruvyl shikimate-3-phosphate and inorganic phosphate.
  Evidence for the pathway: by sequence model
